SynGO synapse annotation of Prmt8
GO-CAM causal activity model. Organism: Mus musculus.
Rationale: - Arginine methylation is a major PTM that regulates chromatin structure, transcription, and splicing within the nucleus. - Figure 1G: Western blot shows upregulated protein arginine methyltransferase PRMT8 expression in the hippocampus when dendritic spine maturation occurs. - Figure 2: Depletion of PRMT8 by shRNA knockdown leads to overabundance of filopodia and mislocalization of excitatory synapses. - Figure 4B-D: spine morphology alterations can also be found in hippocampi of PTM8 KO mice. - Figure 5-6 : Spinning disc, confocal microscopy, FRAP assays and Western blots show that PRMT8 promotes dendritic spine morphology through methylation of the dendritic RNA-binding protein G3BP1 and suppression of the Rac1-PAK1 signaling pathway to control synaptic actin dynamics.. Experimental description: Mouse and rat species are both used throughout figures related to this annotation, we annotate against mouse species based on Figures 4-6 which are central to this annotation (but the same annotation would apply to the respective rat protein). - Primary hippocampal neurons were cultured from Prmt8 knockout mice Prmt8tm1a(EUCOMM) - Antibody:Rabbit polyclonal anti-PRMT8 (ICC) Thermo Fisher Scientific (discontinued) Cat#PA5-19846; RRID: AB_10985902 - For making FLAG-tagged PRMT8, the PRMT8 insert was amplified from synthetic full length human PRMT8, the PCR product was digested by EcoRI and KpnI and sub-cloned into the pEGFP-N1 vector.

Annotated activities:
1. activity of Prmt8 [RNAi, cell fractionation, cell-based assay, confocal microscopy, direct assay, fluorescence recovery after photobleaching, immunodetection assay, knockout, qualitative western immunoblotting: PMID 32521269]
   part of: regulation of modification of postsynaptic actin cytoskeleton (occurs in hippocampal formation) [PMID 32521269]

Gene products: Prmt8